Pathway figure: Vitamin D and cancer-related fatigue in elderly patients: mechanisms and therapeutic insights—a narrative review
Paper: Vitamin D and cancer-related fatigue in elderly patients: mechanisms and therapeutic insights—a narrative review. Juan Wu, et al. Front Nutr. 2025;12(NA). PMC12515685, F3

Caption: Pathway map of clinical identification and intervention barriers in elderly CRF
